G13 signaling pathway
Bos taurus pathway, WikiPathways WP1063
This pathway was inferred from Homo sapiens pathway WP524 (r95116)] with a 92.0% conversion rate.
Classified as: G protein mediated signaling pathway via Galpha12/Galpha13 family; G protein mediated signaling pathway

The G13 subunit is an alpha unit of heterotrimeric G proteins that regulates cell processes through the use of guanine nucleotide exchange factors. G13 regulates actin cytoskeletal remodeling in cells and is essential for receptor tyrosine kinase-induced migration of fibroblast and endothelial cells.

Source: Wikipedia

Steps of the pathway:
- GNA13 -> ARHGEF1
- ARHGEF1 -> RHOA
- RHOA -> RTKN:PKN1:RHPN2:MYBPH:CIT:ROCK1:ROCK2 complex
- RHOA -> FCHSD1 (DIAPH1) + PIP4K2A
- RHOA -> Activated Rho A (with PIK3R2)
- RTKN:PKN1:RHPN2:MYBPH:CIT:ROCK1:ROCK2 complex -> Contraction & Actin-Myosin Interaction, Focal Adhesion Stress Fiber Contraction (with (PPP1CB, MYL1); dashed line)
- FCHSD1 (DIAPH1) -> PFN1 (dashed line)
- PFN1 -> Actin Polymerization (dashed line)
- Activated Rho A -> (ARHGDIB, ARHGDIG)
- (ARHGDIB, ARHGDIG) -> CDC42
- CDC42 -> TNK2
- CDC42 -> (WASL, WAS)
- CDC42 -> IQGAP2:IQGAP1:PIK3CD:PIK3CB:PAK3:MAP3K4:PIK3CA:RPS6KB1 complex
- CIT -> Cytokinesis (dashed line)
- PIP4K2A -> Actin Polymerization (dashed line)
- CYFIP1 -> Membrane Ruffling (dashed line)
- SH3RF1 -> MAPK10
- MAPK10 -> Anti-Apoptotic
- ARHGDIG -> RAC1
- RAC1 -> (CYFIP1, SH3RF1, PIP4K2A)
- RAC1 -> LIMK1 (dashed line)
- RAC1 -> IQGAP2:IQGAP1:PIK3CD:PIK3CB:PAK3:MAP3K4:PIK3CA:RPS6KB1 complex
- LIMK1 -> CFL1
- WAS -> CALM1
- CALM1 -> Actin Polymerization Filopodia Formation (dashed line)
- PAK3 -> Stress Fiber Disappearance (dashed line)
- (CFL2, CFL1) -| Disassembly of Actin (dashed line)
- IQGAP2 -> Actin Reorganization Cell-Cell Adhesion

Gene products (38): RTKN, PKN1, CFL2, RHPN2, RHOA, PFN1, ARHGEF1, CYFIP1, GNA13, IQGAP2, IQGAP1, PIK3CD, ARHGDIB, PIK3CB, SH3RF1, LIMK1, MYBPH, RAC1, TNK2, PAK3, PIP4K2A, MAPK10, CALM1, WASL, PIK3R2, PPP1CB, WAS, MAP3K4, MYL1, CIT, ARHGDIG, ROCK1, DIAPH1, PIK3CA, CDC42, RPS6KB1, ROCK2, CFL1

References:
- Neves SR et al. (2002) G protein pathways. Science. PMID 12040175